Sodium-dependent phosphate transporter 1 (gene SLC20A1, UniProt Q8WUM9, HMDBP03014, locus 2q13); also called GLVR-1, Gibbon ape leukemia virus receptor 1, Leukemia virus receptor 1 homolog, Phosphate transporter 1, PiT-1, Solute carrier family 20 member 1

Organism: Homo sapiens
Location: Membrane; Multi-pass membrane protein
General function: Involved in inorganic phosphate transmembrane transporter activity
Specific function: Sodium-phosphate symporter which plays a fundamental housekeeping role in phosphate transport, such as absorbing phosphate from interstitial fluid for normal cellular functions such as cellular metabolism, signal transduction, and nucleic acid and lipid synthesis. May play a role in extracellular matrix and cartilage calcification as well as in vascular calcification. May function as a retroviral receptor as it confers human cells susceptibility to infection to Gibbon Ape Leukemia Virus (GaLV), Simian sarcoma-associated virus (SSAV) and Feline leukemia virus subgroup B (FeLV-B) as well as 10A1 murine leukemia virus (10A1 MLV).
Domains: PHO4 (PF01384)

Associated metabolites:
Sodium; Phosphate

Gene Ontology:
Biological process: phosphate-containing compound metabolic process; positive regulation of I-kappaB kinase/NF-kappaB cascade
Cellular component: integral to plasma membrane
Component: cell part; membrane
Function: substrate-specific transmembrane transporter activity; inorganic phosphate transmembrane transporter activity; phosphate transmembrane transporter activity; inorganic anion transmembrane transporter activity; anion transmembrane transporter activity; transporter activity; ion transmembrane transporter activity; transmembrane transporter activity
Molecular function: high affinity inorganic phosphate:sodium symporter activity; inorganic phosphate transmembrane transporter activity; sodium:phosphate symporter activity; signal transducer activity; receptor activity
Process: phosphate transport; inorganic anion transport; anion transport; ion transport; transport; establishment of localization

References:
PMID 15815621, PMID 15489334, PMID 18669648, PMID 19413330, PMID 2078500, PMID 9889306, PMID 1309898, PMID 1531369, PMID 8411375, PMID 7929240, PMID 7966619, PMID 8041748, PMID 11009570, PMID 12097582, PMID 15641067